lead acetate
Drosophila melanogaster, Comparative Toxicogenomics Database, MeSH C008261

Lead acetate results in decreased expression of mRNA:
- 14-3-3zeta, acj6, Appl, beat-Ia, beat-IIa, br, cac, CadN, ChAT, chn, Con, cpo, ct, dac, dlg1, drl, elav, Fas2, fru, Galphao, Gbeta13F, InR, kirre, Kr, kuz, lola, mam, mbl, Mip, mnb, NetB, Nrg, oc, phyl, poe, retn, robo1, sbb, sca, sif, spen, stan, tutl, vn (PMID 19737576)

Lead acetate results in increased activity of protein:
- Ace, Cat (PMID 25845299)

Lead acetate affects the splicing of mRNA:
- Dscam1 (PMID 29114259)

Interactions in context:
- AMON gene mutant form affects the susceptibility to [lead acetate results in increased abundance of Lead] (PMID 26859824)
- ASTA-R1 gene mutant form results in decreased susceptibility to [lead acetate results in increased abundance of Lead] (PMID 26859824)
- ASTA-R1 gene SNP affects the susceptibility to [lead acetate results in increased abundance of Lead] (PMID 26859824)
- BAB1 gene mutant form results in increased susceptibility to [lead acetate results in increased abundance of Lead] (PMID 26859824)
- BEAT-IB gene mutant form affects the susceptibility to [lead acetate results in increased abundance of Lead] (PMID 26859824)
- CAP gene mutant form results in increased susceptibility to [lead acetate results in increased abundance of Lead] (PMID 26859824)
- CAPAR protein affects the reaction [[[lead acetate results in increased abundance of Lead] which co-treated with Oxalic Acid] results in increased secretion of Calcium Oxalate] (PMID 39153536)
- [lead acetate results in increased abundance of Lead] which results in decreased activity of CAT protein (PMID 34560124)
- [lead acetate results in increased abundance of Lead] which results in decreased expression of CAT mRNA (PMID 34560124)
- DPR8 gene SNP affects the susceptibility to [lead acetate results in increased abundance of Lead] (PMID 26859824)
- DRD gene mutant form results in increased susceptibility to [lead acetate results in increased abundance of Lead] (PMID 26859824)
- DRD gene SNP affects the susceptibility to [lead acetate results in increased abundance of Lead] (PMID 26859824)
- EVI5 gene mutant form results in increased susceptibility to [lead acetate results in increased abundance of Lead] (PMID 26859824)
- EVI5 gene SNP affects the susceptibility to [lead acetate results in increased abundance of Lead] (PMID 26859824)
- FS(1)YB gene SNP affects the susceptibility to [lead acetate results in increased abundance of Lead] (PMID 26859824)
- ILP2 gene SNP affects the susceptibility to [lead acetate results in increased abundance of Lead] (PMID 26859824)
- ILP3 gene SNP affects the susceptibility to [lead acetate results in increased abundance of Lead] (PMID 26859824)
- LNCRNA:CR44190 gene SNP affects the susceptibility to [lead acetate results in increased abundance of Lead] (PMID 26859824)
- MIRR gene mutant form results in increased susceptibility to [lead acetate results in increased abundance of Lead] (PMID 26859824)
- NETB gene SNP affects the susceptibility to [lead acetate results in increased abundance of Lead] (PMID 26859824)
- PDFR gene SNP affects the susceptibility to [lead acetate results in increased abundance of Lead] (PMID 26859824)
- PKC53E gene mutant form results in increased susceptibility to [lead acetate results in increased abundance of Lead] (PMID 26859824)
- PTP99A gene mutant form affects the susceptibility to [lead acetate results in increased abundance of Lead] (PMID 26859824)
- PTP99A gene SNP affects the susceptibility to [lead acetate results in increased abundance of Lead] (PMID 26859824)
- RSH gene mutant form results in increased susceptibility to [lead acetate results in increased abundance of Lead] (PMID 26859824)
- SNAP25 gene SNP affects the susceptibility to [lead acetate results in increased abundance of Lead] (PMID 26859824)
- [lead acetate results in increased abundance of Lead] which results in decreased expression of SOD1 mRNA (PMID 34560124)
- SPOCK protein alternative form affects the reaction [[[lead acetate results in increased abundance of Lead] which co-treated with Oxalic Acid] results in increased secretion of Calcium Oxalate] (PMID 39153536)
- SPR gene SNP affects the susceptibility to [lead acetate results in increased abundance of Lead] (PMID 26859824)
- TEN-A gene mutant form affects the susceptibility to [lead acetate results in increased abundance of Lead] (PMID 26859824)
- ZORMIN gene mutant form results in increased susceptibility to [lead acetate results in increased abundance of Lead] (PMID 26859824)

Effects on cell and tissue processes:
- AMON gene mutant form affects the reaction [[lead acetate results in increased abundance of Lead] which affects adult walking behavior], in Nervous System (PMID 26859824)
- BEAT-IB gene mutant form affects the reaction [[lead acetate results in increased abundance of Lead] which affects adult walking behavior], in Nervous System (PMID 26859824)
- [lead acetate results in increased abundance of Lead] which affects adult walking behavior, in Nervous System (PMID 26859824)
- PTP99A gene mutant form affects the reaction [[lead acetate results in increased abundance of Lead] which affects adult walking behavior], in Nervous System (PMID 26859824)
- PTP99A gene SNP affects the reaction [[lead acetate results in increased abundance of Lead] which affects adult walking behavior], in Nervous System (PMID 26859824)
- SNAP25 gene SNP affects the reaction [[lead acetate results in increased abundance of Lead] which affects adult walking behavior], in Nervous System (PMID 26859824)
- TEN-A gene mutant form affects the reaction [[lead acetate results in increased abundance of Lead] which affects adult walking behavior], in Nervous System (PMID 26859824)
- CAT protein affects the reaction [[lead acetate results in increased abundance of Lead] which results in increased apoptotic process], in Brain (PMID 34560124)
- [lead acetate results in increased abundance of Lead] which results in increased apoptotic process, in Brain (PMID 34560124)
- SOD1 protein affects the reaction [[lead acetate results in increased abundance of Lead] which results in increased apoptotic process], in Brain (PMID 34560124)
- CAT protein affects the reaction [[lead acetate results in increased abundance of Lead] which results in increased cellular response to DNA damage stimulus], in Brain (PMID 34560124)
- [lead acetate results in increased abundance of Lead] which results in increased cellular response to DNA damage stimulus, in Brain (PMID 34560124)
- SOD1 protein affects the reaction [[lead acetate results in increased abundance of Lead] which results in increased cellular response to DNA damage stimulus], in Brain (PMID 34560124)
- lead acetate results in increased glutathione biosynthetic process, in Head (PMID 25845299)
- lead acetate results in increased glutathione transferase activity, in Head (PMID 25845299)
- lead acetate results in increased glutathione transferase activity, in Torso (PMID 25845299)
- CAT protein affects the reaction [[[lead acetate results in increased abundance of Lead] which affects lipid catabolic process] which results in increased abundance of Lipid Peroxides], in Brain (PMID 34560124)
- [lead acetate results in increased abundance of Lead] which affects lipid catabolic process, in Brain (PMID 34560124)
- [[lead acetate results in increased abundance of Lead] which affects lipid catabolic process] which results in increased abundance of Lipid Peroxides, in Brain (PMID 34560124)
- SOD1 protein affects the reaction [[[lead acetate results in increased abundance of Lead] which affects lipid catabolic process] which results in increased abundance of Lipid Peroxides], in Brain (PMID 34560124)
- CAT protein affects the reaction [[[lead acetate co-treated with Lead] affects reactive oxygen species metabolic process] which results in increased abundance of Reactive Oxygen Species], in Brain (PMID 34560124)
- [[lead acetate co-treated with Lead] affects reactive oxygen species metabolic process] which results in increased abundance of Reactive Oxygen Species, in Brain (PMID 34560124)
- [lead acetate results in increased abundance of Lead] which affects reactive oxygen species metabolic process, in Brain (PMID 34560124)
- lead acetate results in increased reactive oxygen species metabolic process, in Head (PMID 25845299)
- lead acetate results in increased reactive oxygen species metabolic process, in Torso (PMID 25845299)
- SOD1 protein affects the reaction [[[lead acetate co-treated with Lead] affects reactive oxygen species metabolic process] which results in increased abundance of Reactive Oxygen Species], in Brain (PMID 34560124)
- ASTA-R1 gene mutant form inhibits the reaction [[lead acetate results in increased abundance of Lead] which affects regulation of eclosion], in Embryo, Nonmammalian (PMID 26859824)
- BAB1 gene mutant form promotes the reaction [[lead acetate results in increased abundance of Lead] which affects regulation of eclosion], in Embryo, Nonmammalian (PMID 26859824)
- CAP gene mutant form promotes the reaction [[lead acetate results in increased abundance of Lead] which affects regulation of eclosion], in Embryo, Nonmammalian (PMID 26859824)
- DPR8 gene SNP affects the reaction [[lead acetate results in increased abundance of Lead] which affects regulation of eclosion], in Embryo, Nonmammalian (PMID 26859824)
- DRD gene mutant form promotes the reaction [[lead acetate results in increased abundance of Lead] which affects regulation of eclosion], in Embryo, Nonmammalian (PMID 26859824)
- DRD gene SNP affects the reaction [[lead acetate results in increased abundance of Lead] which affects regulation of eclosion], in Embryo, Nonmammalian (PMID 26859824)
- EVI5 gene mutant form promotes the reaction [[lead acetate results in increased abundance of Lead] which affects regulation of eclosion], in Embryo, Nonmammalian (PMID 26859824)
- FS(1)YB gene SNP affects the reaction [[lead acetate results in increased abundance of Lead] which affects regulation of eclosion], in Embryo, Nonmammalian (PMID 26859824)
- [lead acetate results in increased abundance of Lead] which affects regulation of eclosion, in Embryo, Nonmammalian (PMID 26859824)
- MIRR gene mutant form promotes the reaction [[lead acetate results in increased abundance of Lead] which affects regulation of eclosion], in Embryo, Nonmammalian (PMID 26859824)
- NETB gene SNP affects the reaction [[lead acetate results in increased abundance of Lead] which affects regulation of eclosion], in Embryo, Nonmammalian (PMID 26859824)
- PDFR gene SNP affects the reaction [[lead acetate results in increased abundance of Lead] which affects regulation of eclosion], in Embryo, Nonmammalian (PMID 26859824)
- PKC53E gene mutant form promotes the reaction [[lead acetate results in increased abundance of Lead] which affects regulation of eclosion], in Embryo, Nonmammalian (PMID 26859824)
- PTP99A gene SNP affects the reaction [[lead acetate results in increased abundance of Lead] which affects regulation of eclosion], in Embryo, Nonmammalian (PMID 26859824)
- RSH gene mutant form promotes the reaction [[lead acetate results in increased abundance of Lead] which affects regulation of eclosion], in Embryo, Nonmammalian (PMID 26859824)
- ZORMIN gene mutant form promotes the reaction [[lead acetate results in increased abundance of Lead] which affects regulation of eclosion], in Embryo, Nonmammalian (PMID 26859824)
- lead acetate results in decreased superoxide dismutase activity, in Head (PMID 25845299)
- lead acetate results in decreased superoxide dismutase activity, in Torso (PMID 25845299)
- [lead acetate results in increased abundance of Lead] which results in decreased superoxide dismutase activity, in Brain (PMID 34560124)
- lead acetate results in increased thioredoxin-disulfide reductase activity, in Head (PMID 25845299)
- lead acetate results in increased thioredoxin-disulfide reductase activity, in Torso (PMID 25845299)
- CAT protein affects the reaction [[lead acetate results in increased abundance of Lead] which results in increased vacuole organization], in Brain, Vacuoles (PMID 34560124)
- [lead acetate results in increased abundance of Lead] which results in increased vacuole organization, in Brain, Vacuoles (PMID 34560124)
- SOD1 protein affects the reaction [[lead acetate results in increased abundance of Lead] which results in increased vacuole organization], in Brain, Vacuoles (PMID 34560124)
